Glycogen storage disease type VII
KEGG disease H01945
Also called: Tarui disease
Category: Inherited metabolic disorder

Glycogen storage disease type VII (GSD-VII), also known as Tarui disease, is an autosomal recessive disorder of glycogen metabolism. GSD-VII is caused by mutations in the PFKM gene, which encodes muscle phosphofructokinase. It is characterized by exercise-induced muscle symptoms such as premature fatigue, painful cramps, and myoglobinuria. Additional symptoms include hemolysis and myogenic hyperuricemia.

[Genes]
- PFKM (phosphofructokinase, muscle)

[Pathways]
- Glycolysis / Gluconeogenesis (hsa00010)

[Networks]
- Glycogen metabolism (nt06017)

[Parent group]
- Glycogen storage disease
- Muscle glycogen storage disease

[Classification]
- Human diseases in ICD-11 classification > 05 Endocrine, nutritional or metabolic diseases > Metabolic disorders > Inborn errors of metabolism > 5C51  Inborn errors of carbohydrate metabolism
- Pathway-based classification of diseases > Carbohydrate metabolism > nt06017  Glycogen metabolism

[Cross-references]
- ICD-11: 5C51.3
- MeSH: D006014
- OMIM: 232800

[References]
- Nakagawa C et al. A new variant case of muscle phosphofructokinase deficiency, coexisting with gastric ulcer, gouty arthritis, and increased hemolysis. Muscle Nerve Suppl 3:S39-44 (1995) PMID:7603526
- Hamaguchi T et al. Novel missense mutation (W686C) of the phosphofructokinase-M gene in a Japanese patient with a mild form of glycogenosis VII. PMID:8889589
